ABC-type glutathione-S-conjugate transporter
EC 7.6.2.3
Class: Translocases > Catalysing the translocation of other compounds > Linked to the hydrolysis of a nucleoside triphosphate
Systematic name: ATP phosphohydrolase (ABC-type, glutathione-S-conjugate-exporting)
Also called: multidrug resistance-associated protein 1; glutathione-S-conjugate-translocating ATPase; MRP; MRP1; ABCC1 (gene name); YBT1 (gene name); YCF1 (gene name)

Reaction
ATP + H2O + glutathione-S-conjugate[side 1] = ADP + phosphate + glutathione-S-conjugate[side 2]

Substrates
ATP; H2O; glutathione-S-conjugate[side 1]

Products
ADP; phosphate; glutathione-S-conjugate[side 2]

Comment
A eukaryotic ATP-binding cassette (ABC) type transporter that mediates the transport of glutathione-S-conjugates. The mammalian enzyme, which also transports some glucuronides, exports the substrates out of the cell, while plant and fungal transporters export them into the vacuole. Over-expression confers resistance to anticancer drugs by their efficient exportation in glutathione-S-conjugate form.

Orthologs
ATP-binding cassette, subfamily C (CFTR/MRP), member 1 (ABCC1, K05665): human ABCC1; budding yeast YCF1, YOR1, BPT1

History
EC 7.6.2.3 created 2018

References
Zaman GJ et al. The human multidrug resistance-associated protein MRP is a plasma membrane drug-efflux pump. Proc Natl Acad Sci U S A 91:8822-6 (1994) PMID:7916458
Lautier D et al. Multidrug resistance mediated by the multidrug resistance protein (MRP) gene. Biochem Pharmacol 52:967-77 (1996) PMID:8831715
Li ZS et al. The yeast cadmium factor protein (YCF1) is a vacuolar glutathione S-conjugate pump. J Biol Chem 271:6509-17 (1996) PMID:8626454
Lu YP et al. AtMRP1 gene of Arabidopsis encodes a glutathione S-conjugate pump: isolation and  functional definition of a plant ATP-binding cassette transporter gene. Proc Natl Acad Sci U S A 94:8243-8 (1997) PMID:9223346
Cole SP. Multidrug resistance protein 1 (MRP1, ABCC1), a "multitasking" ATP-binding cassette (ABC) transporter. J Biol Chem 289:30880-8 (2014) PMID:25281745
Cordente AG et al. Unravelling glutathione conjugate catabolism in Saccharomyces cerevisiae: the role of glutathione/dipeptide transporters and vacuolar function in the release of volatile sulfur compounds 3-mercaptohexan-1-ol and 4-mercapto-4-methylpentan-2-one. Appl Microbiol Biotechnol 99:9709-22 (2015) PMID:26227410
